Reaction: H2O + 4-Nitrophenyl-alpha-D-maltoheptaoside-4,6-O-ethylidene <-> 4,6-O-Ethylidene-alpha-D-maltopentaoside + 4-Nitrophenyl-alpha-D-maltoside (SABIO-RK)

Alteromonas haloplanktis: alpha-amylase (EC 3.2.1.1), amy (P29957). Source: Temperature adaptation of proteins: engineering mesophilic-like activity and stability in a cold-adapted alpha-amylase (PMID 14499602).
  4-Nitrophenyl-alpha-D-maltoheptaoside-4,6-O-ethylidene + H2O => 4-Nitrophenyl-alpha-D-maltoside + 4,6-O-Ethylidene-alpha-D-maltopentaoside; rate law Michaelis-Menten; pH 7.2, 25 °C; concentration(4-Nitrophenyl-alpha-D-maltoheptaoside-4,6-O-ethylidene) 0.0035 M, Km(4-Nitrophenyl-alpha-D-maltoheptaoside-4,6-O-ethylidene) 0.000234 ± 1.8e-05 M, kcat 697 ± 33 s^-1, kcat/Km(4-Nitrophenyl-alpha-D-maltoheptaoside-4,6-O-ethylidene) 2.98e+06 M^-1 s^-1
  H2O + 4-Nitrophenyl-alpha-D-maltoheptaoside-4,6-O-ethylidene => 4-Nitrophenyl-alpha-D-maltoside + 4,6-O-Ethylidene-alpha-D-maltopentaoside
  H2O + 4-Nitrophenyl-alpha-D-maltoheptaoside-4,6-O-ethylidene => 4,6-O-Ethylidene-alpha-D-maltopentaoside + 4-Nitrophenyl-alpha-D-maltoside
  4-Nitrophenyl-alpha-D-maltoheptaoside-4,6-O-ethylidene + H2O => 4-Nitrophenyl-alpha-D-maltoside + 4,6-O-Ethylidene-alpha-D-maltopentaoside
  4-Nitrophenyl-alpha-D-maltoheptaoside-4,6-O-ethylidene + H2O => 4,6-O-Ethylidene-alpha-D-maltopentaoside + 4-Nitrophenyl-alpha-D-maltoside
  H2O + 4-Nitrophenyl-alpha-D-maltoheptaoside-4,6-O-ethylidene => 4,6-O-Ethylidene-alpha-D-maltopentaoside + 4-Nitrophenyl-alpha-D-maltoside; rate law Michaelis-Menten; pH 7.2, 15 °C; concentration(4-Nitrophenyl-alpha-D-maltoheptaoside-4,6-O-ethylidene) 0.0035 M, kcat 392 s^-1
Sus scrofa: alpha-amylase (EC 3.2.1.1), AMY2 (P00690). Source: Temperature adaptation of proteins: engineering mesophilic-like activity and stability in a cold-adapted alpha-amylase (PMID 14499602).
  4-Nitrophenyl-alpha-D-maltoheptaoside-4,6-O-ethylidene + H2O => 4,6-O-Ethylidene-alpha-D-maltopentaoside + 4-Nitrophenyl-alpha-D-maltoside; tissue pancreas; rate law Michaelis-Menten; pH 7.2, 25 °C; Km(4-Nitrophenyl-alpha-D-maltoheptaoside-4,6-O-ethylidene) 6.5e-05 ± 4e-06 M, kcat/Km(4-Nitrophenyl-alpha-D-maltoheptaoside-4,6-O-ethylidene) 4.48e+06 M^-1 s^-1, kcat 291 ± 8 s^-1, concentration(4-Nitrophenyl-alpha-D-maltoheptaoside-4,6-O-ethylidene) 0.0035 M
  4-Nitrophenyl-alpha-D-maltoheptaoside-4,6-O-ethylidene + H2O => 4-Nitrophenyl-alpha-D-maltoside + 4,6-O-Ethylidene-alpha-D-maltopentaoside; tissue pancreas; rate law Michaelis-Menten; pH 7.2, 15 °C; concentration(4-Nitrophenyl-alpha-D-maltoheptaoside-4,6-O-ethylidene) 0.0035 M, kcat 141 s^-1